Pathway figure: Keap1-dependent and Keap1-independent regulatory pathways of Nrf2
Paper: Keap1-independent Nrf2 regulation: A novel therapeutic target for treating kidney disease. Jiahui Zhang, et al. Redox Biol. 2025 May;82(NA). PMC11968292, F3
Automatic matches of the figure's words to Homo sapiens gene names (unchecked): CUL3, KEAP1, AHR, CAV1

Caption: The Keap1-dependent and Keap1-independent regulatory pathways of Nrf2. (A) When autophagic flux is impaired and p62 accumulates, p62 sequesters Keap1 into autophagosomes, preventing it from binding to Nrf2 and thereby leading to enhanced Nrf2 signaling. (B) The ARE/XRE sequences are located near the promoters of Nrf2-regulated genes, including Nrf2 itself, enabling it to regulate its own transcription. The Nrf2-sMaf heterodimer binds to ARE, promoting the expression of various cytoprotective genes that combat oxidative stress. (C) NF-κB translocates to the nucleus, where it associates with CBP and competes with Nrf2, thereby inhibiting Nrf2-mediated transactivation. (D) P21 and caveolin-1 (Cav-1) serve as binding partners for Nrf2, stabilizing it and modulating its activity
